SpyM51701 regulon
Streptococcus pyogenes str. Manfredo, Abasy Atlas

Targets (26):
- SpyM51114, putative ATP-dependent protease ATP-binding subunit ClpL
- SpyM50612, putative ATP-dependent Clp protease ATP-binding subunit
- SpyM51837, serine protease
- SpyM51483, myosin-crossreactive antigen
- SpyM51727, NADH dehydrogenase
- SpyM51814, putative L-serine dehydratase, alpha chain
- SpyM51702, streptococcal phage-like DNAse
- SpyM51726, alkyl hydroperoxide reductase subunit C
- SpyM50534, streptococcal phage DNAse
- clpP (SpyM51530), ATP-dependent Clp protease proteolytic subunit
- SpyM50129, hypothetical protein
- SpyM51025, putative phage lysin protein
- SpyM50582, carbamate kinase
- SpyM51006, branched-chain alpha-keto acid dehydrogenase subunit E2
- SpyM51007, putative pyruvate dehydrogenase E1 component,beta subunit
- SpyM51004, dihydrolipoamide dehydrogenase
- arcB (SpyM50579), ornithine carbamoyltransferase
- SpyM51699, hypothetical protein
- SpyM51698
- SpyM50997, hypothetical protein
- SpyM51008, putative pyruvate dehydrogenase E1 component,alpha subunit
- hutI (SpyM51728), imidazolonepropionase
- arcA (SpyM50577), arginine deiminase
- SpyM50281, formate acetyltransferase
- dnaK (SpyM50347), molecular chaperone DnaK
- SpyM50015, putative amidase
